RHEA:47408: (24E)-3alpha,7alpha-dihydroxy-5beta-cholest-24-en-26-oyl-CoA + H2O = (24R,25R)-3alpha,7alpha,24-trihydroxy-5beta-cholestan-26-oyl-CoA

Left side:
- (24E)-3alpha,7alpha-dihydroxy-5beta-cholest-24-en-26-oyl-CoA [(24E)-3α,7α-dihydroxy-5β-cholest-24-en-26-oyl-CoA(4−)]: CHEBI:87700; formula C48H74N7O19P3S, charge -4; SMILES C/C(=C\CC[C@@H](C)[C@H]1CC[C@H]2[C@@H]3[C@H](O)C[C@@H]4C[C@H](O)CC[C@]4(C)[C@H]3CC[C@]12C)C(=O)SCCNC(=O)CCNC(=O)[C@H](O)C(C)(C)COP(=O)([O-])OP(=O)([O-])OC[C@H]1O[C@@H](n2cnc3c(N)ncnc32)[C@H](O)[C@@H]1OP(=O)([O-])[O-]
- H2O [water]: CHEBI:15377; formula H2O, charge 0; SMILES O
Right side:
- (24R,25R)-3alpha,7alpha,24-trihydroxy-5beta-cholestan-26-oyl-CoA [(24R,25R)-3α,7α,24-trihydroxy-5β-cholestan-26-oyl-CoA(4−)]: CHEBI:87702; formula C48H76N7O20P3S, charge -4; SMILES C[C@H](CC[C@@H](O)[C@@H](C)C(=O)SCCNC(=O)CCNC(=O)[C@H](O)C(C)(C)COP(=O)([O-])OP(=O)([O-])OC[C@H]1O[C@@H](n2cnc3c(N)ncnc32)[C@H](O)[C@@H]1OP(=O)([O-])[O-])[C@H]1CC[C@H]2[C@@H]3[C@H](O)C[C@@H]4C[C@H](O)CC[C@]4(C)[C@H]3CC[C@]12C
Reaction SMILES (left to right): [H][C@@]12C[C@H](O)CC[C@]1(C)[C@@]1([H])CC[C@]3(C)[C@@]([H])([C@]([H])(C)CC/C=C(\C)C(=O)SCCNC(=O)CCNC(=O)[C@H](O)C(C)(C)COP(=O)([O-])OP(=O)([O-])OC[C@H]4O[C@@H](N5C=NC6=C5N=CN=C6N)[C@H](O)[C@@H]4OP(=O)([O-])[O-])CC[C@@]3([H])[C@]1([H])[C@H](O)C2.[H]O[H]>>[H][C@@]12C[C@H](O)CC[C@]1(C)[C@@]1([H])CC[C@]3(C)[C@@]([H])([C@]([H])(C)CC[C@@H](O)[C@@H](C)C(=O)SCCNC(=O)CCNC(=O)[C@H](O)C(C)(C)COP(=O)([O-])OP(=O)([O-])OC[C@H]4O[C@@H](N5C=NC6=C5N=CN=C6N)[C@H](O)[C@@H]4OP(=O)([O-])[O-])CC[C@@]3([H])[C@]1([H])[C@H](O)C2
Status: approved, chemically balanced.

Literature: PMID:11146090
